Target: METTL24
Organism: Homo sapiens
Identifier: Q5JXM2
Protein name: Probable methyltransferase-like protein 24

Regulation collected from pathway and interaction resources:
- FOXP3 (Forkhead box protein P3) regulates transcription of METTL24 [HTRIdb; PMID 20554955]

Intercellular roles and location: ecm, secreted